# mofegiline
Type: synthetic organic

Targets:
- amine oxidase copper containing 3 [AOC3] (inhibitor, inhibition; pIC50 7.7; human; PMID 23943052)
- Monoamine oxidase B [Maob] (inhibitor, irreversible inhibition; pIC50 8.4; rat; PMID 2597310)